A compound

Reactions
* Sinapoyl-CoA + D-Glucono-1,5-lactone <=> CoA + this compound (R03861, EC 2.3.1.132)

Name of this compound: O-Sinapoylglucarolactone
KEGG compound C03526

Cross-references
* PubChem: 6334
